RPL21P28 (Homo sapiens): relations recorded in Comparative Toxicogenomics Database

RPL21P28 is affected by Lactic Acid [PMID 30851411]; bisphenol A [PMID 30903817]; chloropicrin [PMID 26352163]; dicrotophos [PMID 28302478]; ethanol [PMID 29432896]; isobutanol [PMID 29432896]; nickel sulfate [PMID 22714537].